One subsystem of iECIAI39_1322, a genome-scale metabolic model of Escherichia coli IAI39: 3 reactions and 3 genes.

1. Glutarate-semialdehyde:NAD+ oxidoreductase, EC 1.2.1.20
   H2O + Nicotinamide adenine dinucleotide + 5-Oxopentanoate <=> Glutarate + 2 H+ + Nicotinamide adenine dinucleotide - reduced  (cytosol)
   Genes: gabD
   Rhea 12065, 12064; KEGG R02401; MetaNetX MNXR102248

2. Glutaryl-CoA synthetase, EC 6.2.1.6
   ATP + Coenzyme A + Glutarate => ADP + Glutaryl-CoA mitochondria + Phosphate  (cytosol)
   Genes: sucD
   Rhea 14172, 14169; KEGG R02402; MetaNetX MNXR100212

3. Piperideine dehydrogenase, EC 1.5.1
   2 H2O + Nicotinamide adenine dinucleotide + Piperideine => 5-Aminopentanoate + H+ + Nicotinamide adenine dinucleotide - reduced  (cytosol)
   Genes: garR
   MetaNetX MNXR103138

Subsystem: Lysine Metabolism